Curated chemical-gene interactions, Comparative Toxicogenomics Database
Organism: Homo sapiens

The compound results in decreased expression of protein:
- IL12A, IL12B (PMID 9819373)

Interactions in context:
- the compound binds to and results in increased activity of HRH2 protein (PMID 9819373)

Compound: amthamine (MeSH C076207)
